Proposed mandelalide biosynthetic pathway
Increased Biosynthetic Gene Dosage in a Genome-Reduced Defensive Bacterial Symbiont. Juan Lopera, et al. mSystems. 2017 Nov-Dec;2(6):e00096-17. PMC5698493, F3

Proposed mandelalide biosynthetic pathway. The trans-AT PKS pathway consists of 14 modules with proposed chain shortening mediated by a monooxygenase. Butyrolactone formation (as in mandelalides B to K) is proposed through the action of MndR, a homolog of Dieckmann cyclase MenB. Modules are numbered in red, and predicted substrates () are shown next to the respective KS domain. A cross indicates domains predicted to be catalytically inactive. Abbreviations: ACP, acyl carrier protein, also denoted by a filled black circle; AH, acylhydrolase; AT, acyltransferase; DH, dehydratase; ECH, enoyl-CoA reductase; ER, enoylreductase; GT, glycosyltransferase; HMGS, 3-hydroxy-3-methylglutaryl-CoA synthase; K, kinase; KR, ketoreductase; KS, ketosynthase; L, phospholipase; MOX, flavin monooxygenase; MT, C-methyltransferase; PPT, phosphopantetheinyltransferase; PS, pyran synthase; TE, thioesterase.
